Gna11: innate immunity interactions
Curated in InnateDB. Organism: Mus musculus.

Complex of 291 interactors (physical association; G3bp1 rna, Mug1 rna, Sepsecs rna, Kif24 rna, Rtn3 rna, Tmem210 rna, Bpifb5 rna, Bcas1 rna, Mamld1 rna, 4933411K16Rik rna, Mfge8 rna, Tead3 rna, Cope rna, P4htm rna, Dnttip1 rna, Rab11fip2 rna, Dnajc10 rna, Src rna, Fbxo28 rna, Fstl4 rna, Mrpl15 rna, Zc3h10 rna, Mob3b rna, Mt4 rna, Bdkrb1 rna, Hmox1 rna, 6030452D12Rik rna, Ubr3 rna, Ikbke rna, Ctnna1 rna, Dcaf7 rna, Kndc1 rna, Camk1g rna, Dcaf5 rna, Hira rna, Ranbp2 rna, Kpnb1 rna, Mink1 rna, BC025446 rna, 1700019G17Rik rna, Ddx17 rna, Taar9 rna, Pgf rna, Mapk8ip2 rna, Rps2 rna, Slc25a4 rna, Chid1 rna, Slc25a1 rna, Pycrl rna, Tmprss3 rna, Gm6460 rna, Draxin rna, Tnxb rna, Fus rna, Rangap1 rna, Stk17b rna, Gtpbp6 rna, Fgfr4 rna, Miox rna, 2310061C15Rik rna, Tnrc6c rna, Nlrc5 rna, Epn1 rna, Dlst rna, Neu1 rna, Asb13 rna, Rere rna, Luc7l2 rna, Srsf1 rna, Ccnc rna, Ebf4 rna, Chd4 rna, Mknk2 rna, Hadh rna, Scarf2 rna, 2310036O22Rik rna, Acsf2 rna, Cxcr4 rna, Ddi2 rna, Mtch2 rna, Zfp692 rna, Ifngr2 rna, March6 rna, Rundc3a rna, Snhg3 rna, Kpna2 rna, Sox15 rna, BC005537 rna, Hdac10 rna, Pcsk7 rna, Npm3 rna, Pfkl rna, Gabarap rna, Serpina10 rna, Ddx51 rna, Sdk2 rna, Csnk1g2 rna, Pi4ka rna, Rnf115 rna, Sumo3 rna, Gnpat rna, Masp2 rna, Tbrg4 rna, Vamp2 rna, Sdf2l1 rna, Alg9 rna, Cth rna, Parvg rna, Tssk5 rna, Sh3rf1 rna, Zranb2 rna, Sec24c rna, Recql5 rna, Psmd6 rna, Parl rna, Rsl24d1 rna, Rnf5 rna, Mdn1 rna, Rab4b rna, Rexo1 rna, Thumpd3 rna, Atp13a2 rna, Pou2af1 rna, Timm23 rna, Chd3 rna, Tmbim6 rna, Ifrd2 rna, Srsf5 rna, Gnas rna, Smg5 rna, Hnrnpab rna, Mal rna, Pex19 rna, Srpr rna, Rnf4 rna, Olfr1163 rna, Traf2 rna, Bap1 rna, Aspa rna, Shisa5 rna, Acaca rna, Ddx50 rna, Olfr684 rna, Rbx1 rna, Coq6 rna, Dtnb rna, Eif4g1 rna, Morc2a rna, Opn5 rna, Anapc2 rna, Lrrc33 rna, Rabggtb rna, Pdia6 rna, Tcf3 rna, Glt8d1 rna, Wdr61 rna, Inhbb rna, Adnp2 rna, Ilf3 rna, Ubp1 rna, Ranbp3 rna, R3hdm1 rna, Mcm7 rna, Xrn2 rna, Hiat1 rna, Mcm4 rna, Pa2g4 rna, P2rx4 rna, Dand5 rna, Slc29a1 rna, Elovl1 rna, Ccna2 rna, Rbm38 rna, Dtymk rna, Appbp2 rna, ORF61 rna, Mef2d rna, Mkrn1 rna, Tkt rna, Ddx49 rna, Dgkz rna, Amy1 rna, Nat10 rna, Ankzf1 rna, Cabin1 rna, Ptp4a2 rna, Lactb2 rna, Pml rna, Imp3 rna, Polr2d rna, Bst2 rna, Emd rna, 2010204K13Rik rna, D4Wsu53e rna, Lrrc71 rna, Rcl1 rna, Arhgap23 rna, Ahcy rna, Bhlhe40 rna, Cyb5r1 rna, Bag3 rna, Ivns1abp rna, Lphn1 rna, Ak2 rna, Spcs3 rna, Tug1 rna, Nedd8 rna, B4galt1 rna, Pitpnm2 rna, 2410001C21Rik rna, Actc1 rna, Rasal1 rna, Rnf123 rna, TDPOZ1 rna, 1300001I01Rik rna, Xrcc6bp1 rna, Rer1 rna, Cyb5b rna, Pcnp rna, Stmn1 rna, Nup62 rna, Gna11 rna, Ncapd2 rna, Dpp7 rna, Vipas39 rna, Arfgap1 rna, Cd72 rna, Mll2 rna, Klhdc2 rna, Mll3 rna, Rmnd1 rna, 2810008D09Rik rna, Wdr77 rna, Slc35c2 rna, Tlk2 rna, Pdcd6 rna, Irf3 rna, Rgl2 rna, Rrnad1 rna, Clk1 rna, BC005624 rna, Zcchc17 rna, Fermt3 rna, Dync1li1 rna, Ing4 rna, Ace rna, Mettl22 rna, Tef rna, Dnaja3 rna, Pafah1b3 rna, Pdcd11 rna, Atp2a1 rna, Sall1 rna, Ctsa rna, Atg4d rna, Rbm6 rna, Slc25a12 rna, Psmb7 rna, Dctn2 rna, Ino80 rna, Chtop rna, Fbxl3 rna, Bmi1 rna, Csnk1d rna, Arl1 rna, Clcn4-2 rna, Tuba3a rna, Oxct1 rna, Trim25 rna, Tbc1d23 rna, Pnp rna, Mbtd1 rna, Trim11 rna, Akt3 rna, Kif1c rna, Prpsap1 rna, Smap2 rna, Larp1 rna, Olfr456 rna, Supt4h1 rna, Spata2 rna, Uhrf1bp1l rna, Sae1 rna). rna immunoprecipitation, B cell, spleen, PMID 23553835
Pik3cg physically interacts with Gna11 (physical interaction). coimmunoprecipitation, T cell, spleen, lymph node, PMID 17998387